Reaction: Diacylglycerol (homo sapiens, C18:1, C18:2) (MNXM145897) + ATP (MNXM3) = Phosphatidic acid (homo sapiens, C18:1, C18:2) (MNXM146432) + ADP (MNXM40333)
Not balanced or not checked.
Compounds:
- Diacylglycerol (homo sapiens, C18:1, C18:2) (MNXM145897; biggM:dag_hs_18_1_18_2)
- ATP (MNXM3; chebi:30616), C10H12N5O13P3, charge -4, SMILES NC1=NC=NC2=C1N=CN2[C@@H]1O[C@H](COP(=O)([O-])OP(=O)([O-])OP(=O)([O-])[O-])[C@@H](O)[C@H]1O
- Phosphatidic acid (homo sapiens, C18:1, C18:2) (MNXM146432; biggM:pa_hs_18_1_18_2)
- ADP (MNXM40333; chebi:456216), C10H12N5O10P2, charge -3, SMILES NC1=NC=NC2=C1N=CN2[C@@H]1O[C@H](COP(=O)([O-])OP(=O)([O-])[O-])[C@@H](O)[C@H]1O

The same reaction in each source database:
- BiGG: ATP C10H12N5O13P3 + Diacylglycerol (homo sapiens, C18:1, C18:2) = ADP C10H12N5O10P2 + H+ + Phosphatidic acid (homo sapiens, C18:1, C18:2)

Names: Diacylglycerol phosphate kinase (homo sapiens, C18:1,C18:2)

Source identifiers: BiGG DAGK_hs_18_1_18_2
MetaNetX MNXR97124
